Organism: Arabidopsis thaliana
Source: AraCyc PMN 17

Reactions in order:
1. L-aspartate + 2-oxoglutarate <=> oxaloacetate + L-glutamate (EC 2.6.1.1)
   enzyme: Bifunctional aspartate aminotransferase and glutamate/aspartate-prephenate aminotransferase, encoded by AT2G22250; located in plastid
   enzyme: L-tryptophan--pyruvate aminotransferase 1, encoded by TAA1 (AT1G70560); evidence: PMID 18394996, 18394997. Note: The TAA1 protein is involved in the formation of indole-3-pyruvate, a precursor to indole-3-acetate (IAA), a biologically important auxin that acts as a phytohormone in many plant species [PMID 18394996, 18394997, 15749753]. In vitro assays reveal that this pyridoxal 5'-phosphate (PLP)-dependent aminotransferase can act on a number of different L-amino acids, including L-phenylalaine, L-tyrosine, L-leucine, L-alanine, L-methionine, and L-glutamine using either pyruvate or 2-oxoglutarate as a cosubstrate [PMID 18394996]. However, enzymatic assays, in silico docking experiments, and mutant phenotypic analyses all suggest that L-tryptophan is the in vivo substrate for this enzyme [PMID 18394996, 18394997]. TAA1 has a Km of 0.29 mM and a Vmax of 12.9 μM/min when tested with L-tryptophan and pyruvate [PMID 18394996]. It is unclear whether pyruvate or 2-oxoglutarate is the more biologically relevant cosubstrate for this enzyme. The gene encoding this protein was identified in screens for shade avoidance mutants [PMID 18394996] and mutants with a weak ethylene insensitivity [PMID 18394997] suggesting that the auxin synthesized through a TAA1-mediated pathway is particularly important for the responses to specific environmental and hormonal stimuli. In addition, normal developmental processes, such as embryogenesis, that require proper auxin levels, are disrupted when TAA1 and one or more of its closely related family members (i.e. TAR1 and TAR2) are knocked-out in Arabidopsis plants [PMID 18394997]. This enzyme activity appears to be widely distributed in the plant kingdom, based on the ability of enzymatic extracts from 30 different species distributed among 16 families, to catalyze the formation of IPA in a transaminase reaction. Three species of algae also have this activity.
   enzyme: aspartate transaminase, encoded by ASP2 (AT5G19550); located in cytosol; evidence: PMID 12068109. Note: Two genes, ASP2 and ASP4, encode cytosolic aspartate aminotransferase (AAT). ASP2 encodes the major cytosolic isoform. ASP2 mutants have less than 6% cytosolic AAT activity. One of the ASP2 mutants, aat2-2, shows a reduction of aspartate level in light-grown plants, and a reduction of aspartate-derived asparagine level in dark-grown plants. It supports the model that ASP2 is responsible for synthesizing the bulk of aspartate in the light, which supplies the precursor for asparagine synthesis in the dark. In addition, the aat2-2 mutant has a dramatic decrease in aspartate and asparagine levels in siliques, indicating it is also responsible for aspartate and asparagine synthesis for seed storage.
   enzyme: aspartate transaminase, encoded by ASP5 (AT4G31990); located in plastid
   enzyme: aspartate transaminase, encoded by AT1G62800, AT5G11520
   enzyme: aspartate transaminase, encoded by ACS12 (AT5G51690); evidence: PMID 12968022. Note: When recombinantly expressed in E. coli, this enzyme was shown not to have ACS activity [PMID 12968022].
   enzyme: aspartate transaminase, encoded by ASP1 (AT2G30970); located in mitochondrion
   enzyme: aspartate transaminase, encoded by ACS10 (AT1G62960); evidence: PMID 12968022

Genes (9): AAT, TAA1, ASP2, ASP5, ASP4, ACS12, ASP3, ASP1, ACS10

This is the pathway L-aspartate degradation I

Identifier: ASPARTATE-DEG1-PWY
Pathway class: L-aspartate Degradation
Part of: L-asparagine degradation III (mammalian)

Summary:
Supporting evidence for this pathway in Arabidopsis thaliana col: This pathway is on the list of Accept-If-Predicted Pathways (AIPP) generated for the COMET project, which includes pathways that are present widely throughout the plant kingdom. The AIPP list contains pathways that are automatically accepted if they are predicted for any plant species database. However, AIPP pathways are not automatically imported into databases if they are not predicted by the Pathologic program. Summary from MetaCyc: In prokaryotes and eukaryotes the four-carbon amino acid L-aspartate is converted to the corresponding keto acid oxaloacetate by transamination using 2-oxoglutarate as acceptor of the amino group. The reaction is reversible and can also biosynthesize aspartate (see pathway L-aspartate biosynthesis). Oxaloacetate is a "tricarboxylic acid cycle"| intermediate. It can also be converted by phosphoenolpyruvate carboxykinase to phosphoenolpyruvate for use in gluconeogenesis (see pathway gluconeogenesis I). Aspartate is therefore a link between amino acid and carbohydrate metabolism. In addition, aspartate is a precursor for the biosynthesis of many other compounds including lysine, threonine, methionine and NAD+ (see aspartate superpathway and L-aspartate biosynthesis). There are several other routes for aspartate degradation. In mammals and most land vertebrates, aspartate can be degraded by entering the urea cycle at the point of citrulline, and is ultimately converted to fumarate (see pathway urea cycle). In another eukaryotic route, aspartate is degraded to malate as part of the reversible malate-aspartate shuttle found in liver, heart and kidney. This is one of several shuttle mechanisms used to transfer electrons from cytosolic NADH produced by glycolysis into the mitochondrion, because NADH itself cannot cross the inner mitochondrial membrane (see pathway malate/L-aspartate shuttle pathway). In prokaryotes, aspartate can be degraded to fumarate by aspartate ammonia-lyase (see pathway L-glutamate degradation II).
